Pathway figure: NKG2D signaling pathways
Paper: Research Progress on NK Cell Receptors and Their Signaling Pathways. Yingying Chen, et al. Mediators Inflamm. 2020;2020:6437057. PMC7396059, F3
Automatic matches of the figure's words to Homo sapiens gene names (unchecked): GRB2, CRKL, VAV1, RAC1

Caption: NKG2D signaling pathways. After DAP10 associates with NKG2D, it can bind to PI3K and the Grb2-Vav-1-SOS1 complex. The Grb2-Vav-1-SOS1 complex activates SLP76, PLCγ2, and Rac1. Rac1 can activate the MAPK signaling pathway and promote actin polymerization. SLP76/PCLγ2 causes Ca2+ influx. Furthermore, it leads to cellular degranulation and secretion of cytokines. PI3K can recruit PCL-γ, Rac1, and Akt signaling molecules to activate NK cell function. In addition, PI3K can recruit the SOS1-Grb2-Vav1 complex via SOS1 and recruit the small Ras-family GTPase Rap1 with the help of CrkL to achieve cytotoxicity.
